AJUBA: innate immunity interactions
Curated in InnateDB. Organism: Homo sapiens.

AJUBA physically interacts with PRKCZ (physical interaction). anti tag coimmunoprecipitation, kidney cell line, PMID 15870274
AJUBA physically interacts with TRAF6 (physical interaction). anti tag coimmunoprecipitation, kidney cell line, PMID 15870274
Complex of 3 interactors (physical association). anti tag coimmunoprecipitation, epithelial cell, liver cancer cell, PMID 15870274
Complex of 4 interactors (physical association). anti tag coimmunoprecipitation, liver cancer cell, PMID 15870274
Phosphorylation of PRKCZ by AJUBA (phosphorylation; AJUBA as enzyme, PRKCZ as enzyme target). protein kinase assay, PMID 15870274
SQSTM1 physically interacts with AJUBA (physical interaction). anti tag coimmunoprecipitation, kidney cell line, PMID 15870274; two hybrid, PMID 15870274